# TKT (transketolase)

Organism: Homo sapiens
Source: PhosphoSitePlus regulatory sites

Modified sites with a known effect (2):
- T287 phosphorylation: SKKKILAtPPQEDAP | function: molecular association, regulation; ubiquitination; enzymatic activity, induced | process: carcinogenesis, induced; cell motility, induced; cell growth, induced; transcription, induced; signaling pathway regulation | protein binding: FBXL6 (induced) | note: regulates the FBXL6-TKT-ROS-mTOR pathway | PMID 37653031
- T382 phosphorylation: GCATRNRtVPFCSTF | domain Transket_pyr | function: activity, induced; enzymatic activity, induced | note: Rugulation of Low Barrier Hydrogen Bonds (LBHB) | PMID 24981175; 31534226

Protein type: Carbohydrate Metabolism - pentose phosphate pathway; EC 2.2.1.1; Transferase
UniProt: P29401
